Organism: Arabidopsis thaliana
Source: PlantGSEA

Genes (85):
- AAH (allantoate amidohydrolase)
- AAP6 (amino acid permease 6)
- ACT11 (actin-11)
- ADF5 (actin depolymerizing factor 5)
- ARAB-1 (GDSL-like Lipase/Acylhydrolase superfamily protein)
- AT14A (transmembrane protein, putative (DUF677))
- AT1G03020 (Thioredoxin superfamily protein)
- AT1G12080 (Vacuolar calcium-binding protein-like protein)
- AT1G16260 (Wall-associated kinase family protein)
- AT1G55960 (Polyketide cyclase/dehydrase and lipid transport superfamily protein)
- AT1G65870 (Disease resistance-responsive (dirigent-like protein) family protein)
- AT1G66100 (Plant thionin)
- AT1G67865 (uncharacterized protein)
- AT1G75960 (AMP-dependent synthetase and ligase family protein)
- AT1G76530 (Auxin efflux carrier family protein)
- AT1G76960 (uncharacterized protein)
- AT2G03980 (GDSL-like Lipase/Acylhydrolase superfamily protein)
- AT2G14660 (thymocyte nuclear-like protein)
- AT2G14880 (SWIB/MDM2 domain superfamily protein)
- AT2G19310 (HSP20-like chaperones superfamily protein)
- AT2G30540 (Thioredoxin superfamily protein)
- AT2G33830 (Dormancy/auxin associated family protein)
- AT2G37870 (Bifunctional inhibitor/lipid-transfer protein/seed storage 2S albumin superfamily protein)
- AT2G41380 (S-adenosyl-L-methionine-dependent methyltransferases superfamily protein)
- AT2G43535 (Scorpion toxin-like knottin superfamily protein)
- AT3G10020 (plant/protein)
- AT3G14560 (uncharacterized protein)
- AT3G16670 (Pollen Ole e 1 allergen and extensin family protein)
- AT3G23910 (reverse transcriptase-like protein)
- AT3G45930 (Histone superfamily protein)
- AT3G46490 (2-oxoglutarate (2OG) and Fe(II)-dependent oxygenase superfamily protein)
- AT3G56290 (potassium transporter)
- AT4G12280 (copper amine oxidase family protein)
- AT4G13800 (magnesium transporter NIPA (DUF803))
- AT4G19430 (uncharacterized protein)
- AT4G19530 (disease resistance protein (TIR-NBS-LRR class) family)
- AT4G27280 (Calcium-binding EF-hand family protein)
- AT5G04380 (S-adenosyl-L-methionine-dependent methyltransferases superfamily protein)
- AT5G20700 (senescence-associated family protein, putative (DUF581))
- AT5G26270 (uncharacterized protein)
- AT5G36710 (uncharacterized protein)
- AT5G39520 (hypothetical protein (DUF1997))
- AT5G44050 (MATE efflux family protein)
- AT5G47550 (Cystatin/monellin superfamily protein)
- AT5G50100 (Putative thiol-disulfide oxidoreductase DCC)
- AT5G55570 (uncharacterized protein)
- CAX3 (cation exchanger 3)
- COL2 (CONSTANS-like 2)
- CORI3 (Tyrosine transaminase family protein)
- cPT4 (Undecaprenyl pyrophosphate synthetase family protein)
- CRK14 (cysteine-rich RECEPTOR-like kinase)
- CSLC04 (Cellulose-synthase-like C4)
- CYP89A5 (cytochrome P450, family 89, subfamily A, polypeptide 5)
- DI21 (drought-induced 21)
- FAMT (farnesoic acid carboxyl-O-methyltransferase)
- GolS3 (galactinol synthase 3)
- JAL33 (Mannose-binding lectin superfamily protein)
- LEA3 (Late embryogenesis abundant 3 (LEA3) family protein)
- LSU2 (response to low sulfur 2)
- LTP3 (lipid transfer protein 3)
- LTP4 (lipid transfer protein 4)
- LUL1 (RING/U-box superfamily protein)
- LUP1 (lupeol synthase 1)
- MEE14 (maternal effect embryo arrest 14)
- MES8 (methyl esterase 8)
- OZF2 (Zinc finger C-x8-C-x5-C-x3-H type family protein)
- PAP17 (purple acid phosphatase 17)
- PES2 (Esterase/lipase/thioesterase family protein)
- PGL5 (6-phosphogluconolactonase 5)
- PS2
- PUT1 (Amino acid permease family protein)
- RALFL32 (ralf-like 32)
- RLP19 (receptor like protein 19)
- RPP4 (Disease resistance protein (TIR-NBS-LRR class) family)
- SAG13 (senescence-associated gene 13)
- SAG29 (senescence-associated gene 29)
- SAUR63 (SAUR-like auxin-responsive protein family)
- SCPL11 (serine carboxypeptidase-like 11)
- SEN1 (Rhodanese/Cell cycle control phosphatase superfamily protein)
- SPD1 (P-loop containing nucleoside triphosphate hydrolases superfamily protein)
- SRG1 (senescence-related gene 1)
- TAT7 (Tyrosine transaminase family protein)
- UMAMIT29 (nodulin MtN21 /EamA-like transporter family protein)
- VSP1 (vegetative storage protein 1)
- ZW9 (TRAF-like family protein)

Set: JAIN_35S-OSTOP6A1-TRANSGENE_SALT_DIFF
Differentially expressed in 35S::OsTOP6A1 transgenic Arabidopsis plants and in the presence of salt stress in wild-type plants (Table S4 PubmedID:18071708)
Collection: Literature
